Reaction: H(+) [side 1] + ADP [side 1] + beta-cellopentaose [side 2] + phosphate [side 1] = ATP [side 1] + beta-cellopentaose [side 1] + H2O [side 1]
Mass and charge balanced. Transport between compartments.
Compounds:
- H(+) (MNXM1; mnx:PROTON), H, charge 1, SMILES [H+]
- ADP (MNXM40333; chebi:456216), C10H12N5O10P2, charge -3, SMILES NC1=NC=NC2=C1N=CN2[C@@H]1O[C@H](COP(=O)([O-])OP(=O)([O-])[O-])[C@@H](O)[C@H]1O
- beta-cellopentaose (MNXM736140; chebi:49536), C30H52O26, charge 0, SMILES OC[C@H]1O[C@@H](O[C@H]2[C@H](O)[C@@H](O)[C@H](O[C@H]3[C@H](O)[C@@H](O)[C@H](O[C@H]4[C@H](O)[C@@H](O)[C@H](O[C@H]5[C@H](O)[C@@H](O)[C@H](O)O[C@@H]5CO)O[C@@H]4CO)O[C@@H]3CO)O[C@@H]2CO)[C@H](O)[C@@H](O)[C@@H]1O
- phosphate (MNXM9; chebi:43474), HO4P, charge -2, SMILES [H]OP(=O)([O-])[O-]
- ATP (MNXM3; chebi:30616), C10H12N5O13P3, charge -4, SMILES NC1=NC=NC2=C1N=CN2[C@@H]1O[C@H](COP(=O)([O-])OP(=O)([O-])OP(=O)([O-])[O-])[C@@H](O)[C@H]1O
- H2O (WATER; mnx:WATER), H2O, charge 0, SMILES [H]O[H]

The same reaction in each source database:
- ModelSEED: H2O [inside] + ATP [inside] + Cellopentaose [inside] = ADP [inside] + Phosphate [inside] + H+ [inside] + Cellopentaose [outside]

Names: beta-glucan-transporting ATPase; 3.6.3.42-RXN.ce.metaexp.CPD-13237_CPD-13237; ATP phosphohydrolase (beta-glucan-exporting)
EC numbers: 3.6.3.42 (Transferred entry: 7.5.2.3)
Source identifiers: ModelSEED rxn18694
MetaNetX MNXR174998
